3-deacetyl-3-(1-hydroxyethyl)bacteriochlorophyllide a (cpd41706) in ModelSEED biochemistry

formula C35H37MgN4O6, charge -1; SMILES CC[C@H]1C2=[N+]3C(=Cc4c(C(C)O)c(C)c5[n]4[Mg-2]34[n]3c(c(C)c6c3=C(C3=[N+]4C(=C5)[C@@H](C)[C@@H]3CCC(=O)[O-])C(C(=O)OC)C6=O)=C2)[C@@H]1C; InChIKey CAYMEEAFQFHMNJ-PGWMVHAPSA-N

Synonyms: 3-desacetyl-3-(1-hydroxyethyl)bacteriochlorophyllide a(2-); 3-hydroxyethylbacteriochlorophyllide a(2-); {3-[(3S,4S,13R,14R)-14-ethyl-9-(1-hydroxyethyl)-21-(methoxycarbonyl)-4,8,13,18-tetramethyl-20-oxo-13,14-dihydrophorbin-3-yl-kappa(4)N(23),N(24),N(25),N(26)]propanoato(4-)}magnesate(2-)

ChEBI 90791

Consumed in:
- NAD + 3-deacetyl-3-(1-hydroxyethyl)bacteriochlorophyllide a <=> NADH + H+ + bacteriochlorophyllide a (rxn49298)
- 3-deacetyl-3-(1-hydroxyethyl)bacteriochlorophyllide a <=> H2O + 3-deacetyl-3-vinylbacteriochlorophyllide a (rxn52687)
- ADP + Phosphate + 3-deacetyl-3-(1-hydroxyethyl)bacteriochlorophyllide a + 2 oxidized [2Fe-2S]-[ferredoxin] <=> H2O + ATP + H+ + 3-devinyl-3-(1-hydroxyethyl)chlorophyllide a + 2 reduced [2Fe-2S]-[ferredoxin] (rxn52724)